1-pentyfluoro-1H-indole-3-carboxylic acid 8-quinolinyl ester
Homo sapiens, Comparative Toxicogenomics Database, MeSH C000620621

1-pentyfluoro-1H-indole-3-carboxylic acid 8-quinolinyl ester results in increased activity of protein:
- CNR1, CNR2 (PMID 27779402)

Interactions in context:
- 1-pentyfluoro-1H-indole-3-carboxylic acid 8-quinolinyl ester promotes the reaction [ARRB2 protein binds to CNR1 protein] (PMID 27779402)
- 1-pentyfluoro-1H-indole-3-carboxylic acid 8-quinolinyl ester promotes the reaction [ARRB2 protein binds to CNR2 protein] (PMID 27779402)
- 1-pentyfluoro-1H-indole-3-carboxylic acid 8-quinolinyl ester inhibits the reaction [3-(2-hydroxy-4-(1,1-dimethylheptyl)phenyl)-4-(3-hydroxypropyl)cyclohexanol binds to and results in increased activity of CNR1 protein] (PMID 27429655)
- 1-pentyfluoro-1H-indole-3-carboxylic acid 8-quinolinyl ester inhibits the reaction [[3-(2-hydroxy-4-(1,1-dimethylheptyl)phenyl)-4-(3-hydroxypropyl)cyclohexanol binds to and results in increased activity of CNR1 protein] inhibits the reaction [Colforsin results in increased chemical synthesis of Cyclic AMP]] (PMID 27429655)
- 1-pentyfluoro-1H-indole-3-carboxylic acid 8-quinolinyl ester inhibits the reaction [3-(2-hydroxy-4-(1,1-dimethylheptyl)phenyl)-4-(3-hydroxypropyl)cyclohexanol binds to and results in increased activity of CNR2 protein] (PMID 27429655)
- 1-pentyfluoro-1H-indole-3-carboxylic acid 8-quinolinyl ester inhibits the reaction [[3-(2-hydroxy-4-(1,1-dimethylheptyl)phenyl)-4-(3-hydroxypropyl)cyclohexanol binds to and results in increased activity of CNR2 protein] inhibits the reaction [Colforsin results in increased chemical synthesis of Cyclic AMP]] (PMID 27429655)
